Organism: Salmonella typhi

Sub-pathway: alpha-ribazole from 5,6-dimethylbenzimidazole
Step 1 of 2: Nicotinate-nucleotide--dimethylbenzimidazole phosphoribosyltransferase, gene cobT (STY2219), UniProt Q8Z5N9, EC 2.4.2.21
  5,6-dimethylbenzimidazole + nicotinate beta-D-ribonucleotide = alpha-ribazole 5'-phosphate + nicotinate + H(+) [RHEA:11196]
  Evidence for the pathway: by sequence model
Step 2 of 2: Adenosylcobalamin/alpha-ribazole phosphatase, gene cobC (STY0694), UniProt P58652, EC 3.1.3.73
  adenosylcob(III)alamin 5'-phosphate + H2O = adenosylcob(III)alamin + phosphate [RHEA:30367]
  alpha-ribazole 5'-phosphate + H2O = alpha-ribazole + phosphate [RHEA:24456]

Pathway: alpha-ribazole biosynthesis (nucleoside biosynthesis) in Salmonella typhi.
